Reaction: adenylyl selenate + Cytochrome c2 = selenite + AMP + Cytochrome c3
Not balanced or not checked.
Compounds:
- adenylyl selenate (MNXM1103323; chebi:2485), C10H14N5O10PSe, charge 0, SMILES NC1=NC=NC2=C1N=CN2[C@@H]1O[C@H](COP(=O)(O)O[Se](=O)(=O)O)[C@@H](O)[C@H]1O
- Cytochrome c2 (MNXM731962; seedM:cpd00110), C42H42FeN8O8S2*4, charge -2, SMILES [*]NC(=O)[C@H](CSC(C)C1=C(C)C2=N/C1=C\C1=C(C)C(CCC(=O)[O-])=C3/C=C4\N=C(/C=C5/C(C)=C(C(C)SC[C@H](NC([*])=O)C(=O)N[*])/C(=C/2)N5[Fe]N13)C(C)=C4CCC(=O)[O-])NC([*])=O
- selenite (MNXM1157; chebi:18212), O3Se, charge -2, SMILES O=[Se]([O-])[O-]
- AMP (MNXM728294; chebi:456215), C10H12N5O7P, charge -2, SMILES NC1=NC=NC2=C1N=CN2[C@@H]1O[C@H](COP(=O)([O-])[O-])[C@@H](O)[C@H]1O
- Cytochrome c3 (MNXM731953; seedM:cpd00109), C42H42FeN8O8S2*4, charge -1, SMILES [*]NC(=O)[C@H](CSC(C)C1=C(C)C2=N/C1=C\C1=C(C)C(CCC(=O)[O-])=C3/C=C4\N=C(/C=C5/C(C)=C(C(C)SC[C@H](NC([*])=O)C(=O)N[*])/C(=C/2)N5[Fe+]N13)C(C)=C4CCC(=O)[O-])NC([*])=O

The same reaction in each source database:
- ModelSEED: AMP + Cytochrome c3+ + Selenite = Cytochrome c2+ + Adenylylselenate

Names: AMP,sulfite:(acceptor) oxidoreductase; adenylyl-sulfate reductase
EC numbers: 1.8.99.2 (adenylyl-sulfate reductase)
Source identifiers: ModelSEED rxn03371
MetaNetX MNXR142049
